Caption: The proposed mechanism for (a) increased pH and (b) decreased oxygen levels in ACP upon infection by “Ca. L. asiaticus”: (a.1) downregulation of ATPase in ACP, (a.2) upregulation of GAD reaction and (c.1) elevated respiration rate. (b.1) Oxygen consumption by Ca. L. asiaticus and (b.2) elevated respiration in ACP. Figure c.1 is reproduced from a Killiny et al. publication titled “A plant pathogenic bacterium exploits the tricarboxylic acid cycle metabolic pathway of its insect vector”(Copyright © 2018 The Author(s). Published by Informa UK Limited, trading as Taylor & Francis Group. This is an Open Access article distributed under the terms of the Creative Commons Attribution License (http://creativecommons.org/licenses/by/4.0/), which permits unrestricted use, distribution, and reproduction in any medium, provided the original work is properly cited).
Paper: Physiochemical changes mediated by “Candidatus Liberibacter asiaticus” in Asian citrus psyllids. Banafsheh Molki, et al. Sci Rep. 2019;9:16375. PMC6841951, F4
Pathway figure: The proposed mechanism for (a) increased pH and (b) decreased oxygen levels in ACP upon infection by “Ca
